Pathway: glycogen biosynthesis
Organism: Thermosipho africanus (strain TCF52B)

Class: Glycan biosynthesis

Member: Glycogen synthase, gene glgA (THA_294), UniProt B7IFD0, EC 2.4.1.21
  [(1->4)-alpha-D-glucosyl](n) + ADP-alpha-D-glucose = [(1->4)-alpha-D-glucosyl](n+1) + ADP + H(+) [RHEA:18189]
  Evidence for the pathway: by sequence model
Member: Glucose-1-phosphate adenylyltransferase, gene glgC (THA_475), UniProt B7IFV2, EC 2.7.7.27
  alpha-D-glucose 1-phosphate + ATP + H(+) = ADP-alpha-D-glucose + diphosphate [RHEA:12120]
  Function: Involved in the biosynthesis of ADP-glucose, a building block required for the elongation reactions to produce glycogen. Catalyzes the reaction between ATP and alpha-D-glucose 1-phosphate (G1P) to produce pyrophosphate and ADP-Glc.
  Evidence for the pathway: by sequence model
